Organism: Listeria welshimeri serovar 6b (strain ATCC 35897 / DSM 20650 / CCUG 15529 / CIP 8149 / NCTC 11857 / SLCC 5334 / V8)

Member: Formate--tetrahydrofolate ligase, gene fhs (lwe1896), UniProt A0AJY2, EC 6.3.4.3
  (6S)-5,6,7,8-tetrahydrofolate + formate + ATP = (6R)-10-formyltetrahydrofolate + ADP + phosphate [RHEA:20221]
  Evidence for the pathway: by sequence model
Member: Bifunctional protein FolD, gene folD (lwe1375), UniProt A0AIG1, EC 1.5.1.5, 3.5.4.9
  (6R)-5,10-methylene-5,6,7,8-tetrahydrofolate + NADP(+) = (6R)-5,10-methenyltetrahydrofolate + NADPH [RHEA:22812]
  (6R)-5,10-methenyltetrahydrofolate + H2O = (6R)-10-formyltetrahydrofolate + H(+) [RHEA:23700]
  Function: Catalyzes the oxidation of 5,10-methylenetetrahydrofolate to 5,10-methenyltetrahydrofolate and then the hydrolysis of 5,10-methenyltetrahydrofolate to 10-formyltetrahydrofolate.
  Evidence for the pathway: by sequence model
Member: Serine hydroxymethyltransferase, gene glyA (lwe2488), UniProt A0ALM4, EC 2.1.2.1
  (6R)-5,10-methylene-5,6,7,8-tetrahydrofolate + glycine + H2O = (6S)-5,6,7,8-tetrahydrofolate + L-serine [RHEA:15481]
  Cofactors: pyridoxal 5'-phosphate
  Location: Cytoplasm
  Evidence for the pathway: by sequence model

Pathway: tetrahydrofolate interconversion (one-carbon metabolism) in Listeria welshimeri serovar 6b (strain ATCC 35897 / DSM 20650 / CCUG 15529 / CIP 8149 / NCTC 11857 / SLCC 5334 / V8).
